Organism: Francisella tularensis subsp. tularensis (strain FSC 198)

Sub-pathway: L-valine from pyruvate
Step 3 of 4: Dihydroxy-acid dehydratase, gene ilvD (FTF0640), UniProt Q14II4, EC 4.2.1.9
  (2R)-2,3-dihydroxy-3-methylbutanoate => 3-methyl-2-oxobutanoate + H2O [RHEA:24809]
  (2R,3R)-2,3-dihydroxy-3-methylpentanoate => (S)-3-methyl-2-oxopentanoate + H2O [RHEA:27694]
  Cofactors: [2Fe-2S] cluster, Mg(2+)
  Evidence for the pathway: by sequence model

Pathway: L-valine biosynthesis (amino-acid biosynthesis) in Francisella tularensis subsp. tularensis (strain FSC 198).
